# peptidyl carrier protein
KEGG ortholog K21183
Symbol: sgcC2, mdpC2, kedY2

## Modules
- C-1027 beta-amino acid moiety biosynthesis, tyrosine => 3-chloro-4,5-dihydroxy-beta-phenylalanyl-PCP (M00827)
- Maduropeptin beta-hydroxy acid moiety biosynthesis, tyrosine => 3-(4-hydroxyphenyl)-3-oxopropanoyl-PCP (M00828)
- Kedarcidin 2-aza-3-chloro-beta-tyrosine moiety biosynthesis, azatyrosine => 2-aza-3-chloro-beta-tyrosyl-PCP (M00832)

## References
- Liu W et al. Biosynthesis of the enediyne antitumor antibiotic C-1027. Science 297:1170-3 (2002) PMID:12183628 [sgcC2]
- Van Lanen SG et al. Characterization of the maduropeptin biosynthetic gene cluster from Actinomadura madurae ATCC 39144 supporting a unifying paradigm for enediyne biosynthesis. J Am Chem Soc 129:13082-94 (2007) PMID:17918933 [mdpC2]
- Huang SX et al. A new member of the 4-methylideneimidazole-5-one-containing aminomutase family from the enediyne kedarcidin biosynthetic pathway. Proc Natl Acad Sci U S A 110:8069-74 (2013) PMID:23633564 [kedY2]
- Van Lanen SG et al. Substrate specificity of the adenylation enzyme SgcC1 involved in the biosynthesis of the enediyne antitumor antibiotic C-1027. J Biol Chem 281:29633-40 (2006) doi:10.1074/jbc.M605887200
